Organism: Bacillus cereus (strain ATCC 14579 / DSM 31 / CCUG 7414 / JCM 2152 / NBRC 15305 / NCIMB 9373 / NCTC 2599 / NRRL B-3711)

Member: Malonyl-[acyl-carrier protein] O-methyltransferase, gene bioC (BC_4115), UniProt Q818X2, EC 2.1.1.197
  malonyl-[ACP] + S-adenosyl-L-methionine = malonyl-[ACP] methyl ester + S-adenosyl-L-homocysteine [RHEA:17105]
  Function: Converts the free carboxyl group of a malonyl-thioester to its methyl ester by transfer of a methyl group from S-adenosyl-L-methionine (SAM). It allows to synthesize pimeloyl-ACP via the fatty acid synthetic pathway.
  Evidence for the pathway: by sequence model
Member: Putative 8-amino-7-oxononanoate synthase, gene bioF (BC_4117), UniProt Q818X0, EC 2.3.1.47
  6-carboxyhexanoyl-[ACP] + L-alanine + H(+) = (8S)-8-amino-7-oxononanoate + holo-[ACP] + CO2 [RHEA:42288]
  Cofactors: pyridoxal 5'-phosphate

Sub-pathway: biotin from 7,8-diaminononanoate
Step 1 of 2: ATP-dependent dethiobiotin synthetase BioD, gene bioD (BC_4118), UniProt Q818W9, EC 6.3.3.3
  (7R,8S)-7,8-diammoniononanoate + CO2 + ATP = (4R,5S)-dethiobiotin + ADP + phosphate + 3 H(+) [RHEA:15805]
  Cofactors: Mg(2+)
  Location: Cytoplasm
  Function: Catalyzes a mechanistically unusual reaction, the ATP-dependent insertion of CO2 between the N7 and N8 nitrogen atoms of 7,8-diaminopelargonic acid (DAPA, also called 7,8-diammoniononanoate) to form a ureido ring.
  Evidence for the pathway: by sequence model
Step 2 of 2: Biotin synthase, gene bioB (BC_4114), UniProt Q818X3, EC 2.8.1.6
  (4R,5S)-dethiobiotin + (sulfur carrier)-SH + 2 reduced [2Fe-2S]-[ferredoxin] + 2 S-adenosyl-L-methionine = (sulfur carrier)-H + biotin + 2 5'-deoxyadenosine + 2 L-methionine + 2 oxidized [2Fe-2S]-[ferredoxin] [RHEA:22060]
  Cofactors: [4Fe-4S] cluster, [2Fe-2S] cluster
  Function: Catalyzes the conversion of dethiobiotin (DTB) to biotin by the insertion of a sulfur atom into dethiobiotin via a radical-based mechanism.
  Evidence for the pathway: by sequence model

Pathway: biotin biosynthesis (cofactor biosynthesis) in Bacillus cereus (strain ATCC 14579 / DSM 31 / CCUG 7414 / JCM 2152 / NBRC 15305 / NCIMB 9373 / NCTC 2599 / NRRL B-3711).
